AGO3 (eukaryotic translation initiation factor 2C, 3)
Signalling relations curated in SPIKE. Organism: Homo sapiens.

- Upstream: MIR107 inhibits (-) AGO3. Western blot [Wang 2010, PMID 20042474]
- Interacts with: IPO8 (IP) [PMID 19167051]